nicotinate-nucleotide pyrophosphorylase (carboxylating) (type II) (EC 2.4.2.19): catalytic mechanism

This is a type II Quinolinic acid phosphoribosyltransferase (QAPRTase). This protein is required for the de novo biosynthesis of NAD in both prokaryotes and eukaryotes. The enzyme catalyses the reaction between quinolinic acid (QA) and 5-phosphoribosyl-1-pyrophosphate (PRPP), to yield nicotinic acid mononucleotide (NAMN), pyrophosphate and CO2, the latter resulting from decarboxylation at position 2 of the quinolinate ring. QAPRTase has been grouped with nine other enzymes, (phosphoribosyltransferases, PRTases) that catalyse chemically similar phosphoribosyl transfer reactions using the substrate PRPP. The PRTases are involved in de novo and salvage reactions of nucleotide synthesis, as well as in histidine and tryptophan biosynthesis. Type II enzymes lack the type I PRPP-binding motif and have TIM barrel-like structure [PMID:9016724].
Reference protein: Nicotinate-nucleotide pyrophosphorylase [carboxylating], BNA6 (P43619) of Saccharomyces cerevisiae (strain ATCC 204508 / S288c) (Baker's yeast)
Reaction: 5-O-phosphonato-alpha-D-ribofuranosyl diphosphate(5-) (CHEBI:58017) + quinolinate(2-) (CHEBI:29959) + 2 hydron (CHEBI:15378) => nicotinate D-ribonucleotide(2-) (CHEBI:57502) + carbon dioxide (CHEBI:16526) + diphosphate(3-) (CHEBI:33019)

Catalytic residues:
- Lys144 (Lys144 in PDB 3c2e chain A, CATH 3.20.20.70): electrostatic stabiliser

Mechanism proposal 1 (rating 3 of 3): Phosphoribosyl transfer has been proposed to proceed via a unimolecular nucleophilic substitution (SN1 reaction) involving an oxycarbonium-like intermediate. In the first step of the reaction the sugar ring eliminates the diphosphate group. In the second step, the carboxylic acid group forms carbon dioxide, which initiates the nucleophilic addition of the pyridine nitrogen to the oxycarbonium-like intermediate to form the final products.
Step 1. 
References: Comprehensive X-ray Structural Studies of the Quinolinate Phosphoribosyl Transferase (BNA6) fromSaccharomyces cerevisiae‡ (PMID:18321072); A new function for a common fold: the crystal structure of quinolinic acid phosphoribosyltransferase (PMID:9016724)
